# KIT proto-oncogene, receptor tyrosine kinase
Class: catalytic receptor
Family: Type III RTKs: PDGFR, CSFR, Kit, FLT3 receptor family
Genes: human KIT; mouse Kit; rat Kit

Ligands:
Endogenous: stem cell factor [KITLG] (agonist, non-selective; pKd 9.6-9.8; human; PMID 7536489)
Approved drug: avapritinib (inhibitor, inhibition, selective; pIC50 7.1; human; PMID 29093181)
Approved drug: famitinib (inhibitor, inhibition; pIC50 8.7; human; PMID 21028894)
Approved drug: flumbatinib (inhibitor, inhibition; pIC50 6.2; human; PMID 20703259)
Approved drug: pazopanib (inhibitor, inhibition; pIC50 6.8; human; PMID 18620382)
Approved drug: pexidartinib (inhibitor, inhibition; pIC50 7.6; human; PMID 26222558)
Approved drug: quizartinib (inhibitor, inhibition; pKd 8.3; human; PMID 19754199)
Approved drug: ripretinib (inhibitor, inhibition, non-selective; human)
Approved drug: rivoceranib (inhibitor, inhibition; pIC50 6.4; human; PMID 21443688)
Approved drug: sorafenib (inhibitor, inhibition; pIC50 7.2; human; PMID 21613405)
Approved drug: sorafenib (inhibitor, inhibition; pIC50 7.2; human; PMID 15466206)
Approved drug: sunitinib (inhibitor, inhibition; pIC50 7.9; human; PMID 20570526)
Approved drug: sunitinib (inhibitor, inhibition; pKd 9.4; human; PMID 22037378)
Approved drug: vimseltinib (inhibitor, inhibition; pIC50 6.0-7.0; human)
barzolvolimab (antibody, binding; human)
briquilimab (antibody, binding; human; PMID 37897679)
AC710 (inhibitor, inhibition; pKd 9.0; human; PMID 24900421)
AKN-028 (inhibitor, inhibition; pIC50 7.5; human; PMID 22864397)
AST-487 (inhibitor, inhibition; pIC50 6.3; human; PMID 17638907)
BLU-808 (inhibitor, inhibition; pIC50 9.5; human)
BPR1R024 (inhibitor, inhibition; pIC50 9.0; human; PMID 34606263)
CHMFL-KIT-64 (inhibitor, inhibition; pIC50 8.4; human; PMID 31250638)
CHMFL-KIT-8140 (inhibitor, inhibition; pIC50 7.5; human; PMID 27545040)
CP-673451 (inhibitor, inhibition; pIC50 6.6; human; PMID 15705896)
GTP-14564 (inhibitor, inhibition; pIC50 6.5; human; PMID 12815052)
JNJ-28312141 (inhibitor, inhibition; pIC50 8.3; human; PMID 19887542)
KBP-7018 (inhibitor, inhibition; pIC50 8.0; human; PMID 29152045)
Ki-20227 (inhibitor, inhibition; pIC50 6.3; human; PMID 17121910)
OSI-930 (inhibitor, inhibition; pIC50 6.4-7.6; human; PMID 16424037)
PLX5622 (inhibitor, inhibition; pIC50 7.0; human)
RG-1530 (inhibitor, inhibition; pKd 7.6; human; PMID 20814247)
SU-14813 (inhibitor, inhibition; pIC50 7.8; human; PMID 16891463)
SU11652 (inhibitor, inhibition; pIC50 8.0; human; PMID 18077363)
bezuclastinib (inhibitor, inhibition; pIC50 7.6; human; PMID 30523507)
cediranib (inhibitor, inhibition; pIC50 8.5; human; PMID 15899831)
compound 19a [PMID: 30503936] (inhibitor, inhibition; pIC50 7.2; human; PMID 30503936)
compound 6li [Chan et al., 2022] (inhibitor, inhibition; pKd 8.6; human)
compound 7k [PMID: 23521020] (inhibitor, inhibition; pIC50 8.3; human; PMID 23521020)
compound 8h [PMID: 22765894] (inhibitor, inhibition; pIC50 8.0; human; PMID 22765894)
compound 8i [PMID: 22765894] (inhibitor, inhibition; pIC50 7.9; human; PMID 21613405)
crenolanib (inhibitor, inhibition; pKd 7.1; human; PMID 22745105)
dovitinib (inhibitor, inhibition; pIC50 8.5-8.7; human; PMID 19113866, 15598814)
edicotinib (inhibitor, inhibition; pIC50 7.7; human; PMID 26233509)
elenestinib (inhibitor, inhibition; pIC50 8.4; human)
enrupatinib (inhibitor, inhibition; pIC50 7.0; human)
henatinib (inhibitor, inhibition; pIC50 8.1; human; PMID 21028894)
ibcasertib (inhibitor, inhibition; pIC50 8.4; human; PMID 28004478)
ilorasertib (inhibitor, inhibition; pIC50 7.7; human; PMID 22935731)
labuxtinib (inhibitor, inhibition; pIC50 7.7; human)
linifanib (inhibitor, inhibition, non-selective; pIC50 7.8; human; PMID 16648571)
lucitanib (inhibitor, inhibition; pIC50 6.3; human; PMID 22304225)
masitinib (inhibitor, inhibition; pIC50 6.7; human; PMID 19789626)
masitinib (inhibitor, inhibition; pKd 8.1; human; PMID 22037378)
risvodetinib (inhibitor, inhibition; pIC50 8.1; human)
semaxanib (inhibitor, inhibition; pIC50 6.4; human; PMID 10882357)
sitravatinib (inhibitor, inhibition, non-selective; pIC50 8.2; human; PMID 26675259)
sotuletinib (inhibitor, inhibition; pIC50 5.4; human; PMID 24498562)
tandutinib (inhibitor, inhibition; pIC50 6.8; human; PMID 12124172)
velzatinib (inhibitor, inhibition; pIC50 7.4; human; PMID 36728508)